UDP-xylose (cpd00163) in ModelSEED biochemistry

formula C14H20N2O16P2, charge -2, mass 534.0; SMILES O=c1ccn([C@@H]2O[C@H](COP(=O)([O-])OP(=O)([O-])O[C@H]3OC[C@@H](O)[C@H](O)[C@H]3O)[C@@H](O)[C@H]2O)c(=O)[nH]1; InChIKey DQQDLYVHOTZLOR-OCIMBMBZSA-L

Synonyms: UDP-D-xylose; UDP-alpha-D-xylose; UDP-alpha-D-xylose dianion; uridine 5'-[3-(alpha-D-xylopyranosyl) diphosphate]

KEGG C00190, G10613; MetaCyc UDP-D-XYLOSE; ChEBI 57632; BiGG udpxyl

Formed in:
- H+ + UDPglucuronate => CO2 + UDP-xylose (rxn01007, EC 4.1.1.35)
- UTP + H+ + alpha-D-Xylose 1-phosphate <=> PPi + UDP-xylose (rxn01074, EC 2.7.7.11)
- UDP-L-arabinose <=> UDP-xylose (rxn01075, EC 5.1.3.5)
- UDP => UDP-xylose (rxn06535, EC 2.4.2.24)
- UDP-L-ARABINOSE <=> UDP-xylose (rxn27405, EC 5.1.3.5)
- UDP-xylose [outside] <=> UDP-xylose [inside] (rxn29909)
- 2 UDP + 2 H+ => UDPglucuronate + UDP-xylose (rxn44162)
Consumed in:
- UDP-xylose + Zeatin <=> UDP + H+ + O-beta-D-Xyloxylzeatin (rxn01528, EC 2.4.2.40)
- UDP-xylose + Rutin <=> UDP + H+ + Quercetin 3-(2G-xylosylrutinoside) (rxn04626, EC 2.4.2.35)
- UDP-xylose + Isotrifoliin <=> UDP + H+ + Quercetin 3-O-[beta-D-xylosyl-(1->2)-beta-D-glucoside] (rxn04629, EC 2.4.2.35)
- UDP-xylose + Dolichyl phosphate <=> UDP + Dolichyl D-xylosyl phosphate (rxn06003, EC 2.4.2.32)
- UDP-xylose <=> UDP + Pentosans (rxn06004)
- UDP-xylose + Flavonol 3-O-D-glycoside <=> UDP + H+ + Flavonol 3-O-D-xylosylglycoside (rxn06353, EC 2.4.2.35)
- UDP-xylose <=> UDP + Pentosan (rxn11558)
- UDP-xylose + Flavonol 3-O-D-galactoside <=> UDP + H+ + Flavonol 3-O-D-xylosylglycoside (rxn15396, EC 2.4.2.35)
- UDP-xylose <=> UDP + 1,4-beta-D-Xylan (rxn15581, EC 2.4.2.24)
- UDP-xylose + 3-O-alpha-D-Mannopyranosyl-alpha-D-mannopyranose <=> H+ + UMP + 3-O-(6-O-alpha-D-Xylosylphospho-alpha-D-mannopyranosyl)-alpha-D-mannopyranose (rxn16486, EC 2.7.8.32)
- UDP-xylose + Core-Protein-L-Serine <=> UDP + H+ + Core-Protein-L-Ser-Xyl (rxn17619, EC 2.4.2.26)
- UDP-xylose + DOLICHOLP <=> UDP + CPD-175 (rxn17622, EC 2.4.2.32)
- UDP-xylose + Flavonol-3-O-Glycosides <=> UDP + H+ + Flavonol-3-B-D-Xylosyl-12-B-D-Glycoside (rxn17625, EC 2.4.2.35)
- UDP-xylose + GnGn-GP <=> UDP + 2 H+ + GnGnX-GP (rxn17627, EC 2.4.2.38)
- UDP-xylose + Glc-EGF-like-domain <=> UDP + Xyl-Glc-EGF-like-domain (rxn21569, EC 2.4.2.42)
- 2 UDP-xylose + GXGG-Xyloglucans <=> 2 UDP + 2 H+ + Xyloglucans-Xylose (rxn22881, EC 2.4.2.39)
- UDP-xylose + Paromamine <=> UDP + H+ + Gentamicin A2 (rxn23486, EC 2.4.2.-)
- UDP-xylose + 1-4-beta-D-Glucan <=> UDP + GXGG-Xyloglucans (rxn25585, EC 2.4.2.39)
- UDP-xylose + 1-4-alpha-D-galacturonosyl <=> UDP + Xylogalacturonan (rxn25681, EC 2.4.2.41)
- UDP-xylose + Isovitexin => UDP + 2 H+ + isovitexin-7-O-xyloside (rxn25781)
- UDP-xylose + Xyloglucans <=> UDP + Xyloglucan-Xylosyl-Residue (rxn27519, EC 2.4.2.39)
- UDP-xylose + (GlcNAc)4(Man)3(Asn)1 <=> UDP + (GlcNAc)4(Man)3(Xyl)1(Asn)1 (rxn31714, EC 2.4.2.38)
- UDP-xylose + 14-BETA-D-XYLANS <=> UDP + (1, 4-beta-D-xylan)n (rxn37657)
- UDP-xylose + Protein serine <=> UDP + (Xyl)1(Ser)1 (rxn39534)
- UDP-xylose + (Glc)1(Ser)1 <=> UDP + (Glc)1(Xyl)1(Ser)1 (rxn39935)
- UDP-xylose + Anthocyanidin 3-O-beta-D-glucoside <=> UDP + H+ + Anthocyanidin 3-O-beta-D-sambubioside (rxn40105, EC 2.4.2.51)
- UDP-xylose + Cyanidin 3-O-galactoside <=> UDP + H+ + Cyanidin 3-O-(beta-D-xylosyl-(1->2)-beta-D-galactoside) (rxn40106, EC 2.4.2.50)
- UDP-xylose + Pelargonidin 3-glucoside <=> UDP + H+ + Pelargonidin 3-O-beta-D-sambubioside (rxn40130)
- UDP-xylose + Cyanidin 3-O-glucoside <=> UDP + H+ + Cyanidin 3-O-beta-D-sambubioside (rxn40131)
- UDP-xylose + Mirtillin <=> UDP + H+ + Delphinidin 3-O-beta-D-sambubioside (rxn40132)
- UDP-xylose + Kaempferol => UDP + H+ + Kaempferol 3-O-beta-D-xyloside (rxn40359, EC 2.4.2.56)
- UDP-xylose + geranyl beta-D-glucopyranoside <=> UDP + H+ + geranyl 6-O-beta-D-xylopyranosyl-beta-D-glucopyranoside (rxn40942)
- UDP-xylose + 2-2-N-linked-Glycan <=> UDP + H+ + GnGnX-GP (rxn41278, EC 2.4.2.38)
- UDP-xylose + Cyanidin 3-O-(6-O-p-coumaroyl)glucoside <=> UDP + 2 H+ + cyanidin 3-O-[2"-O-xylosyl) 6"-O-(p-coumaroyl) glucoside (rxn41346, EC 2.4.2.-)
- UDP-xylose + Mannosyl5-N-acetyl-glucosamine2-R <=> UDP + H+ + Man5-GlcNAc3-Xyl-Proteins (rxn41434)
- UDP-xylose + Anthocyanidin-3-O-beta-D-glucosides <=> UDP + H+ + Anthocyanidin-3-O-sambubiosides (rxn42017, EC 2.4.2.51)
- UDP-xylose + Rbo5P-Rbo5P-GalNAc-GlucNAc-Man6P-R <=> UDP + H+ (rxn42323, EC 2.4.2.v)
- UDP-xylose + Glc-EGF-like-domain <=> UDP (rxn43609, EC 2.4.2.42)
- UDP-xylose + Mirtillin <=> UDP + 2 H+ + delphinidin 3-O-[2"-O-(xylosyl)] glucoside (rxn43832)
- UDP-xylose + Cyanidin 3-O-glucoside <=> UDP + H+ + cyanidin 3-O-[2"-O-(xylosyl)] glucoside (rxn44863)
- UDP-xylose + Cyanidin 3-O-galactoside <=> UDP + H+ + cyanidin 3-O-(beta-D-xylosyl-(1->2)-beta-D-galactoside) (rxn44943, EC 2.4.2.50)
- UDP-xylose + 2-N-linked-Glycan <=> UDP + H+ + Man3-GlcNAc3-Xyl-Proteins (rxn45001)
- UDP-xylose + Pelargonidin 3-glucoside <=> UDP + H+ + pelargonidin 3-O-[2"-O-(xylosyl)] glucoside (rxn45815)
- UDP-xylose + GlcA-Xyl-Rbo5Px2-GalNAc-GlucNAc-Man6P-R <=> UDP + H+ + XylGlcAXylRbo5Px2GalNAcGlucNAcMan6PR (rxn47651)
- UDP-xylose + Protein-L-serines <=> UDP + H+ + Core-Protein-L-Ser-Xyl (rxn47722, EC 2.4.2.26)
- UDP-xylose + N(4)-{beta-D-GlcNAc-(1->2)-alpha-D-Man-(1->3)-[beta-D-GlcNAc-(1->2)-alpha-D-Man-(1->6)]-beta-D-Man-(1->4)-beta-D-GlcNAc-(1->4)-beta-D-GlcNAc}-L-asparaginyl-[protein] <=> UDP + H+ + N(4)-{beta-D-GlcNAc-(1->2)-alpha-D-Man-(1->3)-[beta-D-GlcNAc-(1->2)-alpha-D-Man-(1->6)]-[beta-D-Xyl-(1->2)]-beta-D-Man-(1->4)-beta-D-GlcNAcl-(1->4)-beta-D-GlcNAc}-L-asparaginyl-[protein] (rxn48632)
- UDP-xylose + zeatin <=> UDP + H+ + O-beta-D-xylosylzeatin (rxn48926)
- UDP-xylose + 3-O-[(D-ribitylphospho)2-3-N-acetyl-beta-D-galactosaminyl-(1->3)-N-acetyl-beta-D-glucosaminyl-(1->4)-O-6-phospho-alpha-D-mannosyl]-L-seryl-[protein] <=> UDP + H+ + 3-O-[beta-D-xylosyl-(1->4)-(D-ribitylphospho)2-3-N-acetyl-beta-D-galactosaminyl-(1->3)-N-acetyl-beta-D-glucosaminyl-(1->4)-O-6-phospho-alpha-D-mannosyl]-L-seryl-[protein] (rxn48983)
- UDP-xylose + a flavonol 3-O-glycoside <=> UDP + H+ + a flavonol 3-O-[beta-D-xylosyl-(1->2)-beta-D-glycoside] (rxn49295)
- UDP-xylose + 3-O-[alpha-D-xylosyl-(1->3)-beta-D-glucosyl]-L-seryl-[EGF-like domain protein] <=> UDP + H+ + 3-O-[alpha-D-xylosyl-(1->3)-alpha-D-xylosyl-(1->3)-beta-D-glucosyl]-L-seryl-[EGF-like domain protein] (rxn49509)
- UDP-xylose + Cyanidin 3-O-galactoside <=> UDP + H+ + cyanidin 3-O-[beta-D-xylosyl-(1->2)-beta-D-galactoside] (rxn50391)
- UDP-xylose + an anthocyanidin 3-O-beta-D-glucoside <=> UDP + H+ + an anthocyanidin 3-O-beta-D-sambubioside (rxn50392)
- UDP-xylose + L-seryl-[protein] <=> UDP + H+ + 3-O-(beta-D-xylosyl)-L-seryl-[protein] (rxn52909)
- UDP-xylose + 3-O-(beta-D-glucosyl)-L-seryl-[EGF-like domain protein] <=> UDP + H+ + 3-O-[alpha-D-xylosyl-(1->3)-beta-D-glucosyl]-L-seryl-[EGF-like domain protein] (rxn54019)
- UDP-xylose + 3-O-[beta-D-GlcA-(1->3)-beta-D-Xyl-(1->4)-Rib-ol-P-Rib-ol-P-3-beta-D-GalNAc-(1->3)-beta-D-GlcNAc-(1->4)-(O-6-P-alpha-D-Man)]-Thr-[protein] <=> UDP + H+ + 3-O-[alpha-D-Xyl-(1->3)-beta-D-GlcA-(1->4)-beta-D-Xyl-(1->4)-Rib-ol-P-Rib-ol-P-3-beta-D-GalNAc-(1->3)-beta-D-GlcNAc-(1->4)-(O-6-P-alpha-D-Man)]-Thr-[protein] (rxn54276)
- UDP-xylose + 3-O-[Rib-ol-P-Rib-ol-P-3-beta-D-GalNAc-(1->3)-beta-D-GlcNAc-(1->4)-(O-6-P-alpha-D-Man)]-Thr-[protein] <=> UDP + H+ + 3-O-[beta-D-Xyl-(1->4)-Rib-ol-P-Rib-ol-P-3-beta-D-GalNAc-(1->3)-beta-D-GlcNAc-(1->4)-(O-6-P-alpha-D-Man)]-Thr-[protein] (rxn54365)
- UDP-xylose + L-seryl-[EGF-like domain protein] <=> UDP + H+ + 3-O-(beta-D-xylosyl)-L-seryl-[EGF-like domain protein] (rxn55175)
- UDP-xylose + 3-O-{beta-D-GlcA-(1->[3)-alpha-D-Xyl-(1->3)-beta-D-GlcA-(1->](n)-4)-beta-D-Xyl-(1->4)-Rib-ol-P-Rib-ol-P-3-beta-D-GalNAc-(1->3)-beta-D-GlcNAc-(1->4)-O-6-P-alpha-D-Man}-L-Thr-[protein] <=> UDP + H+ + 3-O-{(1->[3)-alpha-D-Xyl-(1->3)-beta-D-GlcA-(1->](n+1)-4)-beta-D-Xyl-(1->4)-Rib-ol-P-Rib-ol-P-3-beta-D-GalNAc-(1->3)-beta-D-GlcNAc-(1->4)-O-6-P-alpha-D-Man}-L-Thr-[protein] (rxn56516)
- UDP-xylose + an N-acylsphing-4-enine <=> UDP + H+ + a beta-D-xylosyl-(1<->1')-N-acylsphing-4-enine (rxn56885)
- UDP-xylose + N-(9Z-octadecenoyl)-sphing-4-enine <=> UDP + H+ + beta-D-xylosyl-(1<->1')-N-(9Z-octadecenoyl)-sphing-4-enine (rxn56886)
- UDP-xylose + methylsalicylate-2-O-beta-D-glucoside <=> UDP + H+ + methylsalicylate O-beta-D-xylopyranosyl-(1->6)-O-beta-D-glucopyranoside (rxn57581)
- UDP-xylose + Xyl-Glc-EGF-like-domain <=> UDP + H+ (rxn58040)
- UDP-xylose + Gentisate => UDP + H+ + gentisate 5-O-beta-D-xylopyranoside (rxn58096)
- UDP-xylose + a [protein with EGF-like domain]-3-O-(beta-D-glucosyl)-L-serine <=> UDP + H+ + Xyl-Glc-EGF-like-domain (rxn58220)
- UDP-xylose + guaiacol O-beta-D-glucopyranoside <=> UDP + H+ + guaiacol O-beta-D-xylopyranosyl-(1->6)-O-beta-D-glucopyranoside (rxn59395)
- UDP-xylose + beta1-tomatine <=> UDP + H+ + Tomatine (rxn59612)
- UDP-xylose + eugenyl-O-beta-D-glucopyranoside <=> UDP + H+ + eugenol O-beta-D-xylopyranosyl-(1->6)-O-beta-D-glucopyranoside (rxn60359)
- UDP-xylose + apo-ACP <=> UDP + H+ + Core-Protein-L-Ser-Xyl (rxn60469)